Automatic matches of the figure's words to Homo sapiens gene names (unchecked): AGPAT1, FOXO1, IGFBP1, GHR, JAK2, STAT5B, IGF1

Caption: Schematic of pathways for transcriptional activation of Forkhead box protein O1 (FOXO1) and IGF-1 in the mouse liver. (A) FOXO1 activates its own transcription, which leads to activation of genes such as glucose-6-phosphatase (G6pase), phosphoenolpyruvate kinase (Pepck), and insulinlike growth factor binding protein 1 (Igfbp1). (B) In the livers of Agpat1−/− mice, decreased expression of Foxo1 resulted in decreased expression of Foxo1, G6Pase, Pepck, and Igfbp1. (C) The GH signaling pathway, which results in the phosphorylation of Stat5b, is shown. Upon dimerization, phosphorylated Stat5b moves into the nucleus and activates transcription of Igf-1. The Igf-1 promoter also contains FOXO1 binding sites, which could also activate Igf-1; however, this has not been shown experimentally. (D) In the livers of Agpat1−/− mice, the GH signaling pathway remains intact. However, a decrease in Igf-1 expression, which could result from the decreased Foxo1 levels, is shown. This event is not related to the phosphorylation of FOXO1. The thick downward arrows on far right represent decreased transcription, whereas the thick upward arrows represent increased transcription.
Paper: Metabolic, Reproductive, and Neurologic Abnormalities in Agpat1-Null Mice. Anil K. Agarwal, et al. Endocrinology. 2017 Nov 1;158(11):3954-3973. PMC5695831, F10
Pathway figure: Schematic of pathways for transcriptional activation of Forkhead box protein O1 (FOXO1) and IGF-1 in the mouse liver
